Organism: Mus musculus
Source: DIANA-TarBase (part 2 of 2)

Targets supported by HITS-CLIP, continued:
Ubald1, Ubap1, Ube2f, Ube2g1, Ubiad1, Ublcp1, Ubn1, Ubn2, Ubox5, Ubp1, Ubr1, Ubr2, Ubr7, Ubtd1, Ubxn7, Uckl1, Ufsp2, Uggt1, Ugt2a3, Ugt2b1, Ugt2b34, Ugt2b35, Ugt2b36, Ugt2b5, Ugt3a2,
Uimc1, Ulk1, Ulk3, Unc119b, Unk, Upb1, Upf2, Upf3a, Upp2, Urb1, Urb2, Uri1, Usf3, Usp10, Usp12, Usp13, Usp2, Usp24, Usp28, Usp31, Usp36, Usp38, Usp39, Usp46, Usp49,
Usp6nl, Uspl1, Utp14b, Utp20, Utp25, Vamp1, Vangl1, Vangl2, Vav2, Vav3, Vcpip1, Vezf1, Vipas39, Virma, Vkorc1, Vkorc1l1, Vldlr, Vopp1, Vps13b, Vps13d, Vps35l, Vps36, Vps54, Vti1a, Vtn,
Vwa8, Vwf, Wapl, Washc4, Wasl, Wbp4, Wdfy2, Wdr24, Wdr44, Wdr59, Wdr7, Wdr77, Wdr89, Wee1, Wfs1, Wipf2, Wrnip1, Wwc1, Wwc2, Wwp1, Xdh, Xiap, Xpo4, Xpo5, Xpo7,
Xrcc1, Xrn1, Xylb, Xylt2, Yes1, Yod1, Ypel2, Ypel5, Ythdc1, Zbed6, Zbtb1, Zbtb10, Zbtb12, Zbtb16, Zbtb18, Zbtb20, Zbtb25, Zbtb34, Zbtb35, Zbtb37, Zbtb38, Zbtb39, Zbtb4, Zbtb41, Zbtb42,
Zbtb43, Zbtb47, Zbtb5, Zbtb7a, Zbtb7c, Zc3h12a, Zc3h12c, Zc3h13, Zc3h4, Zc3h6, Zc3hav1l, Zc4h2, Zcchc14, Zcchc2, Zcchc8, Zdhhc12, Zdhhc18, Zdhhc20, Zdhhc21, Zdhhc24, Zdhhc4, Zdhhc6, Zdhhc7, Zdhhc8, Zeb2,
Zfand2a, Zfand6, Zfc3h1, Zfhx2, Zfhx3, Zfhx4, Zfp113, Zfp142, Zfp148, Zfp248, Zfp251, Zfp275, Zfp280b, Zfp280d, Zfp281, Zfp282, Zfp292, Zfp319, Zfp322a, Zfp324, Zfp358, Zfp36, Zfp362, Zfp365, Zfp367,
Zfp384, Zfp386, Zfp395, Zfp397, Zfp451, Zfp458, Zfp462, Zfp503, Zfp516, Zfp518a, Zfp52, Zfp568, Zfp598, Zfp606, Zfp608, Zfp609, Zfp622, Zfp628, Zfp652, Zfp654, Zfp655, Zfp68, Zfp697, Zfp703, Zfp708,
Zfp710, Zfp764l1, Zfp768, Zfp770, Zfp799, Zfp809, Zfp827, Zfp865, Zfp866, Zfp87, Zfp9, Zfp955a, Zfp961, Zfp971, Zfx, Zfyve9, Zhx1, Zhx3, Zkscan1, Zkscan8, Zmat3, Znfx1, Znrf2, Zscan21, Zscan22,
Zswim3, Zswim4, Zwilch, Zxdb, Zzef1

Targets supported by HITS-CLIP; qCLASH (8):
- Tnrc6a (trinucleotide repeat containing 6a)
- Golga4 (golgin A4)
- Ep300 (E1A binding protein p300)
- Mob1b (MOB kinase activator 1B)
- Naa40 (N(alpha)-acetyltransferase 40, NatD catalytic subunit)
- Tmem38b (transmembrane protein 38B)
- Slf2 (SMC5-SMC6 complex localization factor 2)
- Cbl (Cbl proto-oncogene)

Targets supported by HITS-CLIP; qCLASH; sRNA-Seq (3):
Anapc1 Tuba1a Gng5

Targets supported by HITS-CLIP; sRNA-Seq (1905):
Sar1b, Tubb2a, Mmp14, Ivns1abp, Nck1, Sqstm1, Tfg, Timm17a, Camsap2, Senp6, Gnpda1, Dpysl2, Anxa7, Selenot, Lrp1, Slc35b2, Pitrm1, Ctnnb1, Ephb3, Lamb1, Bcl9l, Ier3, Klc1, Tomm22, Dync1i2,
Fam234a, Rbm39, Map2k3, Rbm25, Cd82, Atp2b1, Ccnd3, Tmem98, Dnpep, Prkar1a, Gja1, Cdip1, Naca, Cct7, Ubap2, Acox1, Amotl1, Eif4b, Scarb1, Smg7, Hnrnph1, Vbp1, Agps, Rab1a, Ddx56,
Gtf3c1, Bin1, Bcl10, Flywch1, Gabbr1, S100a4, Dync1h1, Jarid2, Frg1, Tnks2, Nsfl1c, Syne1, Vps25, Tbc1d9b, Arnt, Eps8, Rab5if, Atp13a3, Ndrg3, Fzd2, Psma6, Cdk5r1, Trim2, Tnpo2, Mdm4,
Ndfip2, Smarca4, Srpk2, Phf23, Exosc10, Pcx, Sptan1, Pdia5, Map3k7, Uqcrc1, Fhl2, Dstn, Tmem63b, Ank, mt-Nd1, Prkag1, Nolc1, Snrk, Rnf41, Lasp1, Spin1, Hdlbp, Hcfc1, Srgap3, Tnrc18,
Tax1bp1, Rab5c, Dcaf7, Tmem87b, Notch2, Psmd1, Ext2, Mdm2, Zmym3, Ppp1cb, Zcchc24, Ltap1, Arhgap21, Fnbp1, Clcn6, Rbm6, Tmem208, Plxna1, Calcoco1, Slc20a1, Mcm4, Pdgfrb, Tubb5, Prcc, Scd2,
Idh3g, Vps29, Cul4a, Mrpl3, Rnf38, Tmem33, Tmx1, Wtap, Rtn4, Adgrl2, Adprh, Csnk2a2, Hjurp, Dpf2, Tmem59, Eif4ebp2, Dnaja2, Cyp51, Ube2n, Ipo4, Grina, Nxt1, Lsm14a, Prelid1, Nop14,
Cic, Rbms1, Rap1gds1, Eprs1, Zfp512, Cggbp1, Atrx, Abr, Ppp3ca, Esyt2, Arhgef7, Ndufs1, Gspt1, Zfp871, Pnkd, Ndufa10, Anxa1, Ube2k, Sacm1l, Maoa, Bmpr2, Aup1, Cand1, Pdcd5, Prkd3,
Smarcc2, Slc6a6, Hadha, Sptbn1, Pacsin2, F2r, Tsc22d3, Scrn1, Ddx39b, Psme4, Atp2c1, Dnajc10, Laptm4a, Nup205, Phyh, Idh1, Plekha1, Psmd14, Snx1, Fkbp4, Ywhaz, Col6a1, Ndufb9, Mkln1, BC005537,
Tmem109, Ccdc186, Zmym2, Itga7, Snx8, Adss, Ap3b1, Pi4kb, Rai14, Ifnar1, Acin1, Mrpl10, Gorasp2, Serpinf1, Lztr1, Sumf1, Chmp3, Sc5d, Pum2, Atf5, Col6a3, Tcf7l1, Pbrm1, Xbp1, Kdm4a,
Zfand3, Nsd1, Cyrib, Epb41l2, Bach1, Net1, Ndufv2, Plod3, Scarb2, Psmd3, Sorbs3, Phf2, Isoc1, Camk2d, Sf3b6, Ablim1, Psmd6, Myh9, Stk38, Emc3, Ubac1, Kdelr2, Rev3l, Nup93, Ube2d1,
Wnk1, Ptpn23, Plcb1, Psmb4, Flii, Sbf1, Ap1b1, Hmbox1, Hnrnpf, Acsl3, Hnrnpdl, Ggnbp2, Vps53, Clic1, Fem1b, Tanc2, Snx2, Ift20, Vcan, Slc12a4, Nucb1, Pi4ka, Hsp90b1, Snap47, Ptov1,
Mrpl45, Slc44a1, Mtch2, Gdi1, Fxr1, Vps26c, Dvl3, Dlst, Tgfbi, Dgcr2, Smap1, Kras, Tspan4, Ergic2, Tmem123, Prkci, Lap3, Asns, Ptgs1, Snd1, Tcf25, Dhcr24, Prdx6, Smdt1, Cnot1,
Dld, Gigyf2, Vars1, Ppp1r8, Ylpm1, Derl1, Crbn, Cdc42se1, Ogdh, Arfgef1, Gtf2a1, Ppt1, Cxcl12, Itgb1, Clcn7, Alg10, Txlna, Sbno1, Ppp1r12a, Trim28, Dcaf8, Fus, Sbno2, Slc38a2, Arl8b,
Zmiz1, Tns2, Bace1, Gpt2, Dnajc8, Slc38a4, Scp2, Blcap, Rab10, Tmem43, Clasp1, Paip1, Ccdc127, Ctsd, Nipbl, 2510009E07Rik, Evl, Ttll7, Chd4, Msh2, Oaf, Iqgap1, Ankrd11, Scpep1, Golph3,
Slc7a1, Trrap, Cox5a, Ak2, Mtch1, Wwtr1, Ehd2, G3bp2, Zc3h15, Fchsd2, Sun1, Slc25a11, Mycbp2, Capn2, P3h1, Klf6, Rflnb, Marcks, Arih1, Ube2l6, Tmem164, Lta4h, Trip12, Yars1, Scamp1,
Ube3a, Tprg1l, Myo5a, Ensa, Serpinb6a, Mfn2, Rpl32, Fmr1, Ago2, Chac1, Sptbn2, Gng2, Ctsl, Isca2, Scap, Kctd5, Hectd1, Spryd3, Psme3, Pmp22, Specc1, Psmb1, Tecr, Stau1, Prkacb,
Bms1, Mbnl2, Myo9a, Ecm1, Pygo2, Nxn, Hsd17b12, Ddx52, Tcirg1, Clptm1l, Lgals3bp, Lgals3, Cracd, Relch, Asap1, Klhdc10, Atp5f1d, Kpna6, Ugdh, Hp1bp3, Klf7, BC031181, Srebf2, Yap1, Mrps21,
Ipo9, Taf15, Ptbp2, Copa, Ythdf3, Plk2, Trp53bp1, Lmna, Palld, Fads2, Nfe2l1, Smim7, Vps35, Sh3pxd2a, Kidins220, Ptms, Specc1l, Cyb5b, Slc2a1, Mib1, Higd2a, Gsk3b, Nsd3, Basp1, Copb1,
Dclk1, Optn, Rpl4, Dst, Cpne8, Mbd2, Slc39a1, Acat1, Kmt5a, Spats2, Ech1, Manbal, Lyar, Ubap2l, Adh5, Nav1, Srebf1, Got2, Tspan7, Usp7, Serinc3, Ptprk, Dcun1d5, Atxn7l3b, Cept1,
Epn2, Atp6v1b2, Spop, Eps15, Tln1, Wdr5, Numa1, Atl3, Aco2, Psmd12, Neo1, Sdc4, Slc43a3, Stag2, Dync1li2, Mthfd2, Fbh1, Eif1, Pgrmc1, Kdelr3, Tnfrsf1a, Xtbd1, Wdr45b, Rhoq, Ralgapa1,
Ifitm3, Aff4, Vamp3, Hacd3, Litaf, Clcn5, Spart, Sec23b, Grk2, Rpl7l1, Vps11, Prkaca, Eid1, Szrd1, Zfr, Thoc3, Stom, Armc8, Fyn, Ppp6c, Niban2, Pcyox1, Mlec, Tenm3, Rcc2,
Wbp1l, Tfdp1, Hnrnpab, Ube2q1, Ddrgk1, Rnd3, Pde4dip, Adam12, Kif1c, Kdm2a, R3hdm2, Dbn1, Cnn3, Pex5, Cdc42, Nav3, Usp14, Ppib, Ctnna1, Erp29, Pabpc1, Mbnl1, Usp8, Lman2, Ccser2,
Tspan9, Dnajb12, Lmnb1, Xpr1, Emp2, Clic4, Cdt1, Sdhd, Ip6k2, Sec23a, Ppp3cb, Slc29a1, Srp72, Klf3, Lin7c, Prmt1, Tm9sf1, Ppig, Sun2, Hdgf, Txn1, Tab2, Fxr2, Sh3glb1, Eif3l,
Upf1, Slc38a1, Pafah1b1, Nmt2, Flnb, Fbxw11, Atp6v0b, Hsd17b7, Mlx, Nid2, Matn2, Psmb2, Rpl15, Vta1, Ube2b, Capza1, Flna, Gfpt1, Hspa5, Lrrc58, Rhoa, Arpp19, Cactin, Birc6, Arhgdia,
Zdhhc17, Tulp4, Ube4b, Far1, Srsf11, Cdc25b, Osbpl9, Hnrnpa0, Sdhb, Aars1, Anapc4, Tgif1, Frmd4a, Atxn2l, Fbln5, Mtcl1, Ubxn4, Sqle, Eif4g3, Hip1, Calu, Ogt, Rc3h2, Arhgap35, Impdh1,
Setd5, Thoc7, Anxa6, Saraf, Csnk1g3, Acot9, Sdhc, Prpf6, Baz2b, Pdk3, Josd1, Spast, Coro1c, Mcfd2, Cnot6, Glud1, Zfp36l2, Macf1, Qsox1, Dnaaf9, Abi2, Lamp1, Tef, Crkl, Marchf8,
Taok2, Fgfr1, Dip2c, Ankrd13a, Golm2, Nucleolin, Nras, Sema4d, Strip1, Ltbp3, Ddah1, Fstl1, Zfp664, Tars1, Cse1l, Eif3e, Clasp2, Apc, Trpm7, Carhsp1, Kdelr1, Socs5, Pomp, Cdkn1b, Pja2,
Washc5, Camk2b, Fubp3, Msl1, Rbm18, Tfrc, Skp1, Atp6v1e1, S100a6, Mmp15, Dazap2, Cfl2, Gpx8, Igsf3, Larp4b, Sympk, Cox19, Trp53inp2, Psmd11, Ncor1, Immt, Gm49336, Rad21, M6pr, Snrpb,
Ppme1, Ldlr, Papola, Rrm1, Zc3h18, Hras, Tram1, Myo1b, Ndufb8, Dnajb1, Arhgef2, Mga, Ywhae, Akap6, Galnt1, Slc25a5, Mprip, Mtmr3, Nek9, Oat, Sod2, Mt2, Api5, Nfic, Lpgat1,
Hsd17b4, Tpm2, Mob1a, Ckap5, Mapkap1, Yme1l1, Slc4a2, Glo1, Nabp2, Sptlc2, Arcn1, Strn4, Eif5b, Scoc, Strn3, Cep170, Man2a1, Park7, Six1, Fzd1, Eif3d, Pam, Ubtf, Tgfbr2, Calm1,
Ap1g1, Errfi1, Ywhab, Eef2, Aopep, Fam114a1, Wdr47, Ddx17, Cct2, Ap3d1, Rad9a, Ube3b, Usp11, Adamts1, Mtap, Ncoa7, Msmo1, Elovl1, Inppl1, Ddx21, Cnot8, Golga7, Ptpn1, Ppm1b, Slbp,
Praf2, Gpsm2, Atp5f1b, Cyhr1, Camsap1, Trak1, Ddit4, Arhgap28, Kifbp, Pitpnb, Sars1, Ncbp1, Aifm1, Mink1, Ubr5, Abcd3, Gcsh, Paics, Glyr1, Srrm2, Lmbrd2, Cdon, Nckap1, Rplp0, Ptbp1,
Ctdsp2, Snx6, Tubg1, Csnk1e, Ahcyl1, Tdrd7, Rab24, Cpeb4, Apbb2, Adcy6, Dock4, Marchf6, Atxn10, Slc25a4, Nup153, Tuba4a, Top2a, Rogdi, Dhx9, Fbxo38, Ldb1, Pofut2, Grn, Reep3, Zfp266,
Ywhag, Ltbp1, Lgals9, Esd, Septin7, Wbp11, Ankrd12, Epn1, Prrc2c, AI837181, Ccdc80, Slc35e1, Prkar2a, Actr1a, Tsn, Pxdn, Ktn1, Armcx2, Adgra2, Sh3glb2, Crtc2, Hspa4, Atf4, Ski, Cbfb,
Gnb1, Clk1, Pten, Postn, Ptges3, Fbn1, Rnf11, Gtf2i, Pdia6, Ulk2, Egr1, Usp47, Srf, Psmb7, Aacs, Msh6, Rbm17, Bloc1s1, Zdhhc5, Wipi1, Ube4a, Slc61a1, Spag9, Mxra8, Fis1,
Rdx, Stau2, Dnajc13, Vps26a, Cdc42bpa, Fubp1, Gas1, Nars1, Rab31, Cab39, Rabac1, Dab2ip, Srsf10, Ehd1, Tmed7, Farsb, Mybbp1a, Abcf2, Tomm20, Ccnb2, Banf1, Yipf3, Ccm2, Actn1, Timp3,
Bltp2, Tnfrsf12a, Cnr1, Ppm1a, Acsl4, Marcksl1, Phf3, Ugcg, Bmp1, Rere, Gtf2ird1, Ptpa, Ssbp3, Fkbp3, Wasf2, Taf10, Retreg3, Ddb1, Pdlim2, Lrp12, Bnc2, Igfbp4, Wdr13, Mki67, Hspa14,
Psmg2, Trappc8, Serbp1, Sar1a, Plxnb2, Atad1, Supt16, Ist1, Cct8, Cyb5a, Erc1, Med28, Rpa1, Ndufs2, Srpra, Ppp4c, Eif1ad, Tnfaip1, Clip1, Cacna2d1, Rbbp4, Tom1l2, Dbnl, Apex1, Npc2,
Bltp1, Med8, Mvb12a, Stx5a, Rrn3, Cul3, Cdc123, Pbx1, Klhdc3, Shox2, Trak2, Pabpn1, Cyc1, Tagln2, Atf2, Fkbp1a, Rasal2, Ttc3, Col1a1, Ephx1, Abi1, Gabarap, Arf6, Ppp2r5d, Nedd9,
Lsm12, Plekho1, Nedd4, Srsf2, Zmat2, Phf21a, Luc7l2, Skic2, Atxn7l3, Arhgap12, Pigk, Ppp2r2a, Ndfip1, Map4k4, Prrc2b, Atp1b3, Nlk, Arhgap5, Rex1bd, Rab34, Rae1, Gnaz, Itm2c, Rpn1, Fam91a1,
Lrp6, S100a11, Jpt1, Myadm, Herpud1, Ogn, Mt1, Col1a2, Srsf7, Add1, Etf1, Prkcd, Ap2b1, Sestd1, Srsf1, Arpc3, Serpinh1, Rlim, Col18a1, Pnpla8, Usp19, Adi1, Sdc1, Acadvl, Cul4b,
Sec62, Aldh2, Zmynd8, Ormdl3, Csad, Dhrs1, Plekha5, Cplx2, Rsu1, Pdcd6ip, Emc10, Mxra7, Cdc34, Tpr, Lrrc41, Eno3, Sh3kbp1, Ube2i, Nelfcd, Rplp1, Rxra, Mfn1, Ankrd17, Aebp1, Ubqln4,
Rps6ka3, Usp34, Kirrel1, Srrm1, Zfp91, Ssr3, Amotl2, Sorbs1, Eif5, Pja1, Tmem183a, Chfr, Ssr1, Olfm1, Gak, Preb, Ilf3, Bzw2, Trim35, Idh2, Eif4g1, Fam32a, Mmp2, Rnf2, Masp1,
Zfp445, P4ha1, Tor3a, Tpm4, Rps10, Pkia, Spg21, Lclat1, Cst3, Zfp318, Zfp532, Ankrd13c, Ctbp1, Zeb1, Tm7sf2, Lamp2, Tomm70a, Tmem9, Med10, Csde1, Top2b, Ei24, Fscn1, Slc44a2, Usp1,
Atp6v0a1, mt-Co3, Nucks1, Pdha1, Tspan5, Eif2ak2, Gars1, Fbln2, Stat3, Atp5me, Polr2m, Onecut2, Myof, Abl1, Ppid, Tcf4, Ddx6, Strap, Brd8, Ankrd46, Glmp, Tm9sf2, Fam120a, Cnot7, Prkce,
Utrn, Dnajc5, Vdac1, Rabl6, Akap11, Dhx15, Zmynd11, Dzip3, Ppp4r1, Psmd2, Erbin, Slc25a39, Atp1a1, Dync1li1, Nrn1, H2-K1, Yipf5, Ghitm, Rpn2, Myh10, Appbp2, Dcun1d3, Polr2a, Zswim8, Cope,
Sri, Jmjd1c, H1f0, Prkab1, Psma1, Tusc2, Stx12, Pid1, Inpp4a, Sp1, Por, Comt, Col5a2, Ap2a1, Dnajc14, Pttg1ip, Dars1, Chtf8, Lix1l, Chd3, Ube2e3, Rack1, Usp22, Tubb6, Tmem259,
Bclaf1, Huwe1, Ets2, Nacc1, Pink1, Ldha, Sox11, Smarca5, Dag1, Mfge8, Osbp, Nsmf, Wwp2, Mrfap1, Usp15, Ppp2ca, Kdm3b, Prpf40a, Ptpn11, Cnot9, Mrpl9, Rab18, Psd3, Ssbp2, Actr10,
Igf2r, Tsc22d1, Brd1, Tmem65, Alg2, Grk6, Midn, Gstm5, B4galt1, Adam10, Eif5a, Plp2, Cbx6, Tmem176a, Gtf2e2, Ubr3, Ncstn, Kdm5b, Il6st, Mllt11, Washc2, 9530068E07Rik, Map7d1, Mrps24, Copb2,
Msrb3, Ikbip, Ryk, Fam3c, Ddr1, Cdc42ep1, Uap1, Sema3d, Uqcrh, Mia3, Tbrg1, Arhgap29, Cox6c, Rapgef1, Selenof, Piezo1, Lifr, Rufy3, Tmem234, Scaf11, Cltc, Actr1b, Cmas, Uqcr10, Stip1,
Sec24c, Atp8b2, Tlk2, Nr3c1, Sav1, Pml, Macroh2a1, Lman1, Pcbp2, Parvb, Rcn2, Wiz, Vps13c, Odc1, Zyg11b, Pacs2, Adipor1, Hspa4l, Agpat4, Elk3, Ptgfrn, Ppfibp1, Scamp3, Txnip, Ranbp2,
Map1a, Taok1, Nisch, Dnm1, Mtdh, Stt3a, Kifap3, Rnase4, Xrn2, Ly6e, Copg1, Tmeff1, Arf4, Ppic, Usp48, Aimp2, Abhd4, Ywhaq, Nufip2, Fam171a1, Fn1, Sf3b3, Cdkn1a, Ptprd, Mark3,
Mad1l1, Taf6, Eef1b2, Srsf9, Itgb5, Plaa, Mapk1, Eloa, Eif4h, Nploc4, Nrdc, Actr2, Ghr, Man1b1, Nf2, Zdhhc9, Traf7, Mob4, Bdh1, Ccdc88a, Tmed3, Gnaq, Synj1, Ilf2, Ptpn9,
Cast, Pank3, Bzw1, Nudt3, Rxrb, Trpc4ap, H2-D1, Nudt4, Ubqln1, Cntfr, Rit1, Fndc3b, Canx, Hmgn1, Rbmxl1, Tnpo3, Abca3, Hspg2, Itsn1, Picalm, Gsk3a, Cald1, Nop2, Bmpr1a, Sbf2,
Fez1, Ip6k1, Rb1cc1, Ccdc47, Daam1, Myo1c, Atp6v1c1, Mat2a, Lbh, Oxct1, Sdf4, Gns, Dram2, Arpc5l, Septin9, Angptl2, Polr3g, Cnot2, Insig1, Baz1b, Hspb8, Pdia3, Elob, AW549877, Ddx42,
H2bc18, mt-Nd4, Git1, G6pdx, Nsf, Usb1, Ice1, Tbx15, Aprt, Cmtm3, Afap1, Rab5a, Pgm1, G3bp1, Gde1, Cpne3, Cdk2, Tmem256, Thbs1, Col3a1, Frmd6, Men1, Myo9b, Eif3f, Psmd8,
Ost4, Pld3, Ncapd2, Fto, Eml4, Usp9x, Slc35a4, Tbc1d20, Cript, 5031439G07Rik, Atp5f1a, Dlgap4, Gab1, Peg3, Chordc1, Cyth3, Nrp2, Slc39a7, Igfbp6, Cdc42ep3, Limd2, Luc7l3, Dcn, Ppp2r5c, Gyg1,
Uhmk1, Rnf14, Rnf10, Rarg, Gga1, Cox4i1, Vps4b, Casc3, Ilk, Aqr, Cnot12, Adipor2, Pdgfrl, Tspan31, Col4a2, Eif2s2, Faf2, Poldip2, Gbf1, Setd7, Nxf1, Hnrnpm, Ncaph2, Timm8b, Ptprs,
Trafd1, Ctdsp1, Herc2, Uhrf2, Col5a3, Atrnl1, Arhgap10, Eif4a2, Srsf6, Prr13, Herc1, Maea, Ccar1, Rabgap1, Azin1, Pdcd6, Gnai2, Tpst1, Fip1l1, Sp3, Fhl1, Apbb1, Rhot1, Eif3k, Riok3,
Anln, Hat1, Hnrnpu, Zfp644, Epm2aip1, Pias2, Rnf146, Aaas, Shoc2, Cav1, Tm9sf4, Pitpna, Ssb, Hs6st1, Ipo5, Ube2h, Calm3, Dnaja1, Akap9, Scyl2, Ston1, Brix1, Srsf4, Adam19, Smu1,
Ankfy1, Ndel1, Prdx1, Prune2, Snx3, Naa20, Pmpca, Surf4, Nf1, Mef2a, Fads3, Kansl2, S100pbp, Amfr, Nktr, Klhl9, Slc25a51, Rtn3, Wdr48, Sort1, Rexo2, Rrm2, Crip2, Agap1, Zc3h7b,
Vasp, Grem1, Prrc2a, H3f3b, Fosl2, Cstb, Extl3, Cdv3, Ssr2, Osbpl8, Ubr4, Nans, Samd8, Mapkapk2, Supt6, Ndufa9, Alas1, Fam168b, Ppp1r11, Tmpo, Nrp1, Txnl1, Ipo7, Aplp2, Fhl3,
Clu, Paip2, Prkra, Parp1, Pdlim5, Yipf4, Mtfr1, Cdh2, Ahcyl2, Dmxl2, Desi1, mt-Cytb, Dcps, R3hdm1, Seh1l, Cdk17, Smad2, Lonp1, Micu1, Sec63, Alkbh5, Cyb5r1, Rab2a, Sh3bgrl, Rabep1,
Smc3, Psmc1, Qars1, Gna12, Col12a1, Ptpn12, Sparc, H13, Ccnl2, Atp6ap1, Ptprf, Ttll1, Rnf213, Cldnd1, Nkain1, Ap1s1, Kpna1, Son, Cherp, Hsph1, Cxcl10, Flnc, Gatad2a, Kctd17, Raf1,
Mmd, Tcf20, Dicer1, Atp6v1a, Src, Maz, Cers6, Atxn2, Senp3, Uba2, Mrps23, Serp1, Wdr26, Ak3, Dtymk, Itfg1, Arpc1a, Mest, Mlf2, Glg1, Serf2, Psap, Eps15l1, Larp1, Pdia4,
Lzts2, Mbd5, Tns3, Tpp1, Ddx3x, Actb, Ppp6r3, B2m, Cpd, Man2b1, Tmem184b, Fkbp10, Elof1, Laptm4b, Sumo3, Nfx1, Adam9, Cep120, Mtmr4, 4833439L19Rik, Elovl6, Ciao2a, Jak1, Eif4enif1, Vim,
Mtrex, Ralgapb, Elovl5, Ndrg4, Nid1, Hnrnpa2b1, Brd4, Csrp2, Tlk1, Zyx, Sugt1, P4hb, Slc25a3, Mex3c, Arl6ip5, Tspan3, Rnf130, Ctsa, Tcp11l1, Cds2, Tmbim4, Fasn, Cpt1a, Dennd5a, Gapvd1,
Copz1, Eif1a, Vat1, Kif2a, Mapre3, Rad23b, Csnk1d, Afdn, Lpcat3, Psma3, Cyb5r3, Pip5k1a, Dkc1, Cct4, Enah, Foxm1, Sec61b, Uba1, Snx5, Phf20, Eif4e2, Hk1, Anp32e, Pard3, Hnrnpul1,
Atox1, Naa15, Abce1, Hnrnpr, Oxr1, Pik3r3, Maged1, Sfxn1, Scaf1, Topors, Ptp4a2, Ireb2, Srm, Matr3, Dcun1d4, Ecpas, Polr2g, Sin3b, Smchd1, Pde6d, Taf1, Col6a2, Rbx1, Tm9sf3, Pigt,
Sigmar1, Nfatc3, Chd8, Rnf187, Cmpk1, Map4, Twf1, Rnf114, Ppp1ca, Ola1, Stub1, Actn4, Serinc1, Trim44, Msrb1, Acaca, Brd2, Sf1, Nsd2, Itm2b, B230219D22Rik, Mknk2, Cdh11, Ebp, Hadh,
Dynll2, Cox7a2, Capzb, Ube2r2, Pls3, Slc30a9, Tes, Cpsf6, Gnai3, Ube3c, Ndst1, Cdc23, Pcbp4, Uba3, Kif5b, Chp1, Rnf20, Rpl8, Rab35, Ppp2cb, Cdc27, Bex3, Capns1, Adgrl1, Mapk8ip3,
Rabgap1l, Bax, Lims1, Marchf5, Tardbp, Smc4, Sel1l3, Wars1, Mdh2, Tcf12, Tpp2, Slc25a24, Ccdc50, Pcm1, Ncam1, Ids, Tor1aip2, Nfix, Iars1, Ttbk2, Lrrc59, C1s1, Impact, Zfp207, Foxn3,
Uck2, Fads1, Cbx5, Wac, Dtx3, Vps41, Golt1b, Trappc1, Ash2l, Usp32, Kpna3, Prrx1, Smarcc1, Prnp, Ankrd50, Nrep, Suz12, Loxl1, Ralb, Adam23, Hdac3, Pdpk1, Kpnb1, Pfkm, Pycr3,
Mast2, Atp6ap2, Pde2a, Slc38a10, Ahnak, Col5a1, Plec, Rpl37, Rrbp1, Enc1, Hyou1, Puf60, 1810055G02Rik, Dab2, Chd9, Marchf7, Erp44, Pip4k2b, Anxa2, Txn2, Ank2, Hpcal1, Tcp1, Caprin1, mt-Nd5,
Polr1d, Prdx2, Nbr1, Chmp4b, Gmfb, Mid1ip1, Atp11a, Prpf8, Drosha, Filip1l, Gtf2b, Cox6a1, Glipr2, Brwd1, Mgat4b, Csnk1a1, Vamp2, Top1, Sf3b1, Usp33, B3galt1, Plat, Ubfd1, Plpp1, Mkrn1,
Fnbp1l, Hmgcr, Vcl, Cul1, Pcdhgc3, Tra2a, Gpc1, Dgkz, Sub1, Nedd8, Bag6, Tubb2b, Rnf4, Tex261, Smc1a, Lnpk, Ptpra, Zdhhc16, Ergic1, Srpk1, Raph1, Pfkp, Kif1b, Lrpap1, Stk24,
Yif1a, Spp1, Dctn4, Scd1, Zranb2

Targets supported by qCLASH (4):
- Auts2 (autism susceptibility candidate 2)
- Crk (Crk proto-oncogene, adaptor protein)
- Mrpl28 (mitochondrial ribosomal protein L28)
- Serhl (serine hydrolase-like)

microRNA: mmu-miR-7a-5p
